Potential molecular mechanisms of anti-inflammatory and neuroprotective effects through the MC1R/cAMP/PKA/Nurr1 signaling pathway post-HI
Activation of MC1R with BMS-470539 attenuates neuroinflammation via cAMP/PKA/Nurr1 pathway after neonatal hypoxic-ischemic brain injury in rats. Shufeng Yu, et al. J Neuroinflammation. 2021;18:26. PMC7814630, Fig. 9

The potential molecular mechanisms of anti-inflammatory and neuroprotective effects through the MC1R/cAMP/PKA/Nurr1 signaling pathway post-HI

Text mining of the figure suggests these Homo sapiens genes: STAMBP, PRKACG, PRKAR1A, PRKAR2A, PRKAR2B, PRKACA, PRKACB, PRKAR1B, IL6, TNF, NR4A2
